A KEGG ortholog group

## Functional classification
- KEGG Orthology (KO) > Brite Hierarchies > Protein families: genetic information processing > Chromosome and associated proteins
- Chromosome and associated proteins > Eukaryotic type > Centrosome formation proteins > Pericentriolar materials (PCM) > Other PCM proteins

This ortholog is myomegalin.
KEGG ortholog K16549
Symbol: PDE4DIP

## Genes in model organisms
- Homo sapiens (human): PDE4DIP
- Mus musculus (house mouse): Pde4dip
- Rattus norvegicus (rat): Pde4dip
- Danio rerio (zebrafish): pde4dip

## References
- Verde I et al. Myomegalin is a novel protein of the golgi/centrosome that interacts with a cyclic nucleotide phosphodiesterase. J Biol Chem 276:11189-98 (2001) PMID:11134006
